# N1a-N1b:*-C5a:C2y-C2y
KEGG reaction class RC03404 (atom-type changes at the reaction centre, the different atoms and the matched atoms)

[Substrate-product pairs]
- Cetoniacytone A / Cetoniacytone B

[Reactions]
- Cetoniacytone B <=> Cetoniacytone A (R11255)

[Pathways]
- Acarbose and validamycin biosynthesis (rn00525)
- Biosynthesis of secondary metabolites (rn01110)

[Orthologs]
- cetoniacytone B acyltransferase [EC:2.3.1.-] (K20443)
